Organism: Homo sapiens
Source: UniProt tissue, tissue

Members (8):
- APOBEC3A, APOBEC3D, APOBEC3H, CD5L, ENPP1, FYB1, PROM1, TSC22D3

Category: Non-lymphoid tissues